salicylate-adenylate (cpd23224) in ModelSEED biochemistry

formula C17H17N5O9P, charge -1, mass 467.0; SMILES Nc1ncnc2c1ncn2[C@@H]1O[C@H](COP(=O)([O-])OC(=O)c2ccccc2O)[C@@H](O)[C@H]1O; InChIKey AESBJQJIAHTCHE-XNIJJKJLSA-M

Synonyms: (salicyl)adenylate; 2-hydroxybenzoyl-5'-AMP; 5'-O-{[(2-hydroxybenzoyl)oxy]phosphinato}adenosine; salicyl-AMP(1-)

MetaCyc CPD-12084; ChEBI 86458

Formed in:
- ATP + H+ + SALC <=> PPi + salicylate-adenylate (rxn21406)
Consumed in:
- NADPH + 3 S-Adenosyl-L-methionine + 8 H+ + Malonyl-CoA + 3 L-Cysteine + salicylate-adenylate => 8 H2O + NADP + CoA + AMP + 3 S-Adenosyl-homocysteine + Yersiniabactin (rxn21403)
- salicylate-adenylate + CPD-12092 <=> AMP + H+ + CPD-12086 (rxn21409)
- CoA + salicylate-adenylate <=> AMP + H+ + 2-hydroxybenzoyl-CoA (rxn22090)
- ACP + salicylate-adenylate <=> AMP + H+ (rxn40563)
- ACP + salicylate-adenylate <=> AMP + H+ + Salicyl-NRPS (rxn41784)
- 6 NADPH + 3 S-Adenosyl-L-methionine + 3 H+ + Malonyl-CoA + 3 L-Cysteine + salicylate-adenylate => 8 H2O + 6 NADP + CoA + AMP + Yersiniabactin (rxn44229)
- salicylate-adenylate + PchE <=> AMP + H+ (rxn47190)
- salicylate-adenylate + holo-[non-ribosomal peptide synthase] <=> AMP + H+ + salicyl-[non-ribosomal peptide synthase] (rxn52332)